The logic of the floral transition: Reverse-engineering the switch controlling the identity of lateral organs
The logic of the floral transition: Reverse-engineering the switch controlling the identity of lateral organs. Jean-Louis Dinh, et al. PLoS Comput Biol. 2017 Sep;13(9):e1005744. PMC5624648, F10

Black and red edges are respectively part of the prior knowledge and novel. Edge labels represent the frequencies of their respective edges. Many novel interactions appear in at least some of the 103 models, but most of them with low frequencies. The interactions involving apex and inner however both have frequencies of 1. This confirms that the variables apex and inner, as they were defined, would be able to explain the patterning of the auxin signaling pathway and TFL1, respectively, although additional work would be needed to explain how apex and inner can be defined molecularly. This also shows that no way to substitute apex or inner with other variables could be found, unless it would involve substantially more novel interactions.

Automatic matches of the figure's words to Homo sapiens gene names (unchecked): FOSL2, JUN, FOSB, JUNB, FOS, JUND, FOSL1
